YNCJ0018W (SGD:S000006625)
Organism: Saccharomyces cerevisiae S288C
Type: Gene Ontology causal activity model

Annotated activities:
- YNCJ0018W acts in mitochondrial translation [mutant phenotype: PMID 17560369]
- YNCJ0018W acts in translational elongation [curator inference: PMID 9023104]
- YNCJ0018W has triplet codon-amino acid adaptor activity [match to sequence model: PMID 9023104]
Other statements:
- YNCJ0018W (located in cytosol) [direct assay: PMID 8915539]
- YNCJ0018W (located in mitochondrion) [direct assay: PMID 8915539]